scn12aa (ZFIN:ZDB-GENE-060908-2)
Organism: Danio rerio
Type: Gene Ontology causal activity model

Annotated activities:
- scn12aa acts causally upstream of or within heart morphogenesis [mutant phenotype: PMID 20339120]
- scn12aa acts causally upstream of or within heart looping [mutant phenotype: PMID 20339120]
- scn12aa acts causally upstream of or within regulation of heart contraction [genetic interaction: PMID 20339120]